Pathway: 1,4-dihydroxy-2-naphthoate biosynthesis
Organism: Leuconostoc mesenteroides subsp. mesenteroides (strain ATCC 8293 / DSM 20343 / BCRC 11652 / CCM 1803 / JCM 6124 / NCDO 523 / NBRC 100496 / NCIMB 8023 / NCTC 12954 / NRRL B-1118 / 37Y)

Class: Quinol/quinone metabolism

Sub-pathway: 1,4-dihydroxy-2-naphthoate from chorismate
Step 2 of 7: 2-succinyl-5-enolpyruvyl-6-hydroxy-3-cyclohexene-1-carboxylate synthase, gene menD (LEUM_0752), UniProt Q03Y61, EC 2.2.1.9
  isochorismate + 2-oxoglutarate + H(+) = 5-enolpyruvoyl-6-hydroxy-2-succinyl-cyclohex-3-ene-1-carboxylate + CO2 [RHEA:25593]
  Cofactors: Mg(2+), Mn(2+), thiamine diphosphate
  Evidence for the pathway: by sequence model
